Reaction: dCTP (MNXM360) + ADP (MNXM40333) = ATP (MNXM3) + dCDP (MNXM411)
Mass and charge balanced.

The same reaction in each source database:
- BiGG: ADP C10H12N5O10P2 + DCTP C9H12N3O13P3 = ATP C10H12N5O13P3 + DCDP C9H12N3O10P2
- KEGG: ATP + dCDP <=> ADP + dCTP
- MetaCyc: ATP + dCDP => ADP + dCTP
- Rhea: dCDP + ATP = dCTP + ADP
- SABIO-RK: ATP + dCDP = ADP + dCTP
- ModelSEED: ATP + dCDP = ADP + dCTP
- VMH: ATP + dCDP => ADP + dCTP
- VMH: ATP + dCDP => dCTP + ADP

Names: Nucleoside-diphosphate kinase (ATP:dCDP); ATP:dCDP phosphotransferase, mitochondria; Nucleoside-diphosphate kinase (ATP:dCDP), nuclear; ATP:dCDP phosphotransferase; R02326; dCDP phosphotransferase; dcdp kinase; nucleoside-diphosphate kinase (ATP:dCDP); nucleoside-diphosphatekinase-ATP-dCDP; DCDPKIN-RXN.n; DCDPKIN-RXN.d; DCDPKIN-RXN.m; rxn242_v; nucleoside-diphosphate kinase
EC numbers: 2.7.4.6 (nucleoside-diphosphate kinase)
Source identifiers: BiGG NDPK7, BiGG NDPK7m, BiGG NDPK7n, KEGG R02326, MetaCyc DCDPKIN-RXN, Rhea 27678, SABIO-RK 422, ModelSEED rxn01673, ModelSEED rxn19449, ModelSEED rxn27780, ModelSEED rxn27781, ModelSEED rxn32308, VMH NDPK7, VMH NDPK7m, VMH NDPK7n
MetaNetX MNXR101939
